One subsystem of iECDH10B_1368, a genome-scale metabolic model of Escherichia coli str. K-12 substr. DH10B: 246 reactions and 24 genes (part 2 of 2).

124. 2-acyl-glycerophospho-ethanolamine acyltransferase (n-C18:1)
   2-Acyl-sn-glycero-3-phosphoethanolamine (n-C18:1) + ATP + Octadecenoate (n-C18:1) => AMP + Phosphatidylethanolamine (dioctadec-11-enoyl, n-C18:1) + Diphosphate  (cytosol)
   Genes: aas [ECDH10B_3006]

125. 2-acyl-glycerophospho-glycerol acyltransferase (n-C18:1)
   2-Acyl-sn-glycero-3-phosphoglycerol (n-C18:1) + ATP + Octadecenoate (n-C18:1) => AMP + Phosphatidylglycerol (dioctadec-11-enoyl, n-C18:1) + Diphosphate  (cytosol)
   Genes: aas [ECDH10B_3006]

126. Aldose reductase (acetol)
   Acetol cytosol + H+ + NADH => (R)-Propane-1,2-diol + NAD+  (cytosol)
   Genes: gldA [ECDH10B_4134]

127. Glycerophosphodiester phosphodiesterase (Glycerophosphoserine), EC 3.1.4.46
   Glycerophosphoserine + H2O => Glycerol 3-phosphate + H+ + L-Serine  (periplasm)
   Genes: glpQ [ECDH10B_2398]

128. Glycerophosphodiester phosphodiesterase (Glycerophosphoinositol), EC 3.1.4.44
   Sn-Glycero-3-phospho-1-inositol + H2O => Glycerol 3-phosphate + H+ + Myo-Inositol  (cytosol)
   Genes: ugpQ [ECDH10B_3623]

129. Glycerophosphodiester phosphodiesterase (Glycerophosphoinositol), EC 3.1.4.44
   Sn-Glycero-3-phospho-1-inositol + H2O => Glycerol 3-phosphate + H+ + Myo-Inositol  (periplasm)
   Genes: glpQ [ECDH10B_2398]

130. Glycerophosphodiester phosphodiesterase (Glycerophosphocholine), EC 3.1.4.46, 3.1.4.2
   Sn-Glycero-3-phosphocholine + H2O => Choline + Glycerol 3-phosphate + H+  (cytosol)
   Genes: ugpQ [ECDH10B_3623]

131. Glycerophosphodiester phosphodiesterase (Glycerophosphocholine), EC 3.1.4.46, 3.1.4.2
   Sn-Glycero-3-phosphocholine + H2O => Choline + Glycerol 3-phosphate + H+  (periplasm)
   Genes: glpQ [ECDH10B_2398]

132. Glycerophosphodiester phosphodiesterase (Glycerophosphoserine), EC 3.1.4.46
   Glycerophosphoserine + H2O => Glycerol 3-phosphate + H+ + L-Serine  (cytosol)
   Genes: ugpQ [ECDH10B_3623]

133. Lysophospholipase L2 (2-acylglycerophosphotidate, n-C12:0), EC 3.1.1.5
   2-dodecanoyl-sn-glycerol 3-phosphate + H2O => Dodecanoate (n-C12:0) + Glycerol 3-phosphate + 2 H+  (cytosol)
   Genes: pldB [ECDH10B_4016]

134. Lysophospholipase L2 (2-acylglycerophosphotidate, n-C14:0), EC 3.1.1.5
   2-tetradecanoyl-sn-glycerol 3-phosphate + H2O => Glycerol 3-phosphate + 2 H+ + Tetradecanoate (n-C14:0)  (cytosol)
   Genes: pldB [ECDH10B_4016]

135. Lysophospholipase L2 (2-acylglycerophosphotidate, n-C14:1), EC 3.1.1.5
   2-tetradec-7-enoyl-sn-glycerol 3-phosphate + H2O => Glycerol 3-phosphate + 2 H+ + Tetradecenoate (n-C14:1)  (cytosol)
   Genes: pldB [ECDH10B_4016]

136. Lysophospholipase L2 (2-acylglycerophosphotidate, n-C16:0), EC 3.1.1.5
   2-hexadecanoyl-sn-glycerol 3-phosphate + H2O => Glycerol 3-phosphate + 2 H+ + Hexadecanoate (n-C16:0)  (cytosol)
   Genes: pldB [ECDH10B_4016]

137. Lysophospholipase L2 (2-acylglycerophosphotidate, n-C16:1)
   2-hexadec-9-enoyl-sn-glycerol 3-phosphate + H2O => Glycerol 3-phosphate + 2 H+ + Hexadecenoate (n-C16:1)  (cytosol)
   Genes: pldB [ECDH10B_4016]

138. Lysophospholipase L2 (2-acylglycerophosphotidate, n-C18:0), EC 3.1.1.5
   2-octadecanoyl-sn-glycerol 3-phosphate + H2O => Glycerol 3-phosphate + 2 H+ + Octadecanoate (n-C18:0)  (cytosol)
   Genes: pldB [ECDH10B_4016]

139. Lysophospholipase L2 (2-acylglycerophosphotidate, n-C18:1)
   2-octadec-11-enoyl-sn-glycerol 3-phosphate + H2O => Glycerol 3-phosphate + 2 H+ + Octadecenoate (n-C18:1)  (cytosol)
   Genes: pldB [ECDH10B_4016]

140. Lysophospholipase L2 (2-acylglycerophosphoethanolamine, n-C12:0)
   2-Acyl-sn-glycero-3-phosphoethanolamine (n-C12:0) + H2O => Dodecanoate (n-C12:0) + Sn-Glycero-3-phosphoethanolamine + H+  (cytosol)
   Genes: pldB [ECDH10B_4016]

141. Lysophospholipase L2 (2-acylglycerophosphoethanolamine, n-C14:0)
   2-Acyl-sn-glycero-3-phosphoethanolamine (n-C14:0) + H2O => Sn-Glycero-3-phosphoethanolamine + H+ + Tetradecanoate (n-C14:0)  (cytosol)
   Genes: pldB [ECDH10B_4016]

142. Lysophospholipase L2 (2-acylglycerophosphoethanolamine, n-C14:1)
   2-Acyl-sn-glycero-3-phosphoethanolamine (n-C14:1) + H2O => Sn-Glycero-3-phosphoethanolamine + H+ + Tetradecenoate (n-C14:1)  (cytosol)
   Genes: pldB [ECDH10B_4016]

143. Lysophospholipase L2 (2-acylglycerophosphoethanolamine, n-C16:0), EC 3.1.1.5
   2-Acyl-sn-glycero-3-phosphoethanolamine (n-C16:0) + H2O => Sn-Glycero-3-phosphoethanolamine + H+ + Hexadecanoate (n-C16:0)  (cytosol)
   Genes: pldB [ECDH10B_4016]

144. Lysophospholipase L2 (2-acylglycerophosphoethanolamine, n-C16:1)
   2-Acyl-sn-glycero-3-phosphoethanolamine (n-C16:1) + H2O => Sn-Glycero-3-phosphoethanolamine + H+ + Hexadecenoate (n-C16:1)  (cytosol)
   Genes: pldB [ECDH10B_4016]

145. Lysophospholipase L2 (2-acylglycerophosphoethanolamine, n-C18:0), EC 3.1.1.5
   2-Acyl-sn-glycero-3-phosphoethanolamine (n-C18:0) + H2O => Sn-Glycero-3-phosphoethanolamine + H+ + Octadecanoate (n-C18:0)  (cytosol)
   Genes: pldB [ECDH10B_4016]

146. Lysophospholipase L2 (2-acylglycerophosphoethanolamine, n-C18:1)
   2-Acyl-sn-glycero-3-phosphoethanolamine (n-C18:1) + H2O => Sn-Glycero-3-phosphoethanolamine + H+ + Octadecenoate (n-C18:1)  (cytosol)
   Genes: pldB [ECDH10B_4016]

147. Lysophospholipase L2 (2-acylglycerophosphoglycerol, n-C12:0)
   2-Acyl-sn-glycero-3-phosphoglycerol (n-C12:0) + H2O => Dodecanoate (n-C12:0) + Glycerophosphoglycerol + H+  (cytosol)
   Genes: pldB [ECDH10B_4016]

148. Lysophospholipase L2 (2-acylglycerophosphoglycerol, n-C14:0)
   2-Acyl-sn-glycero-3-phosphoglycerol (n-C14:0) + H2O => Glycerophosphoglycerol + H+ + Tetradecanoate (n-C14:0)  (cytosol)
   Genes: pldB [ECDH10B_4016]

149. Lysophospholipase L2 (2-acylglycerophosphoglycerol, n-C14:1)
   2-Acyl-sn-glycero-3-phosphoglycerol (n-C14:1) + H2O => Glycerophosphoglycerol + H+ + Tetradecenoate (n-C14:1)  (cytosol)
   Genes: pldB [ECDH10B_4016]

150. Lysophospholipase L2 (2-acylglycerophosphoglycerol, n-C16:0)
   2-Acyl-sn-glycero-3-phosphoglycerol (n-C16:0) + H2O => Glycerophosphoglycerol + H+ + Hexadecanoate (n-C16:0)  (cytosol)
   Genes: pldB [ECDH10B_4016]

151. Lysophospholipase L2 (2-acylglycerophosphoglycerol, n-C16:1)
   2-Acyl-sn-glycero-3-phosphoglycerol (n-C16:1) + H2O => Glycerophosphoglycerol + H+ + Hexadecenoate (n-C16:1)  (cytosol)
   Genes: pldB [ECDH10B_4016]

152. Lysophospholipase L2 (2-acylglycerophosphoglycerol, n-C18:0)
   2-Acyl-sn-glycero-3-phosphoglycerol (n-C18:0) + H2O => Glycerophosphoglycerol + H+ + Octadecanoate (n-C18:0)  (cytosol)
   Genes: pldB [ECDH10B_4016]

153. Lysophospholipase L2 (2-acylglycerophosphoglycerol, n-C18:1)
   2-Acyl-sn-glycero-3-phosphoglycerol (n-C18:1) + H2O => Glycerophosphoglycerol + H+ + Octadecenoate (n-C18:1)  (cytosol)
   Genes: pldB [ECDH10B_4016]

154. Phosphatidylglycerol phosphate phosphatase (periplasm, n-C14:0), EC 3.1.3.27
   H2O + Phosphatidylglycerophosphate (didodecanoyl, n-C12:0) => Phosphatidylglycerol (didodecanoyl, n-C12:0) + Phosphate  (periplasm)
   Genes: pgpA [ECDH10B_0374] or pgpB [ECDH10B_1395]

155. Cardiolipin synthase (periplasmic, n-C12:0)
   2 Phosphatidylglycerol (didodecanoyl, n-C12:0) <=> Cardiolipin (tetradodecanoyl, n-C12:0) + Glycerol  (periplasm)
   Genes: ybhO [ECDH10B_0857] or cls [ECDH10B_1311]

156. Cardiolipin hydrolase (periplasm, n-C12:0)
   Cardiolipin (tetradodecanoyl, n-C12:0) + H2O => H+ + 1,2-didodecanoyl-sn-glycerol 3-phosphate + Phosphatidylglycerol (didodecanoyl, n-C12:0)  (periplasm)

157. Phosphatidate phosphatase (periplasmic, n-C12:0)
   H2O + 1,2-didodecanoyl-sn-glycerol 3-phosphate => 1,2-Diacyl-sn-glycerol (didodecanoyl, n-C12:0) + Phosphate  (periplasm)
   Genes: pgpB [ECDH10B_1395]

158. Phospholipase A1 (phosphatidate, n-C12:0) (periplasm), EC 3.1.1.32
   H2O + 1,2-didodecanoyl-sn-glycerol 3-phosphate => 2-dodecanoyl-sn-glycerol 3-phosphate + Dodecanoate (n-C12:0)  (periplasm)
   Genes: pldA [ECDH10B_4012]

159. Phospholipase A2 (phosphatidate, n-C12:0) (periplasm), EC 3.1.1.4
   H2O + 1,2-didodecanoyl-sn-glycerol 3-phosphate => 1-dodecanoyl-sn-glycerol 3-phosphate + Dodecanoate (n-C12:0) + H+  (periplasm)
   Genes: pldA [ECDH10B_4012]

160. Lysophospholipase L1 (2-acylglycerophosphotidate, n-C12:0) (periplasm), EC 3.1.1.5
   1-dodecanoyl-sn-glycerol 3-phosphate + H2O => Dodecanoate (n-C12:0) + Glycerol 3-phosphate + H+  (periplasm)
   Genes: tesA [ECDH10B_0451]

161. Phospholipase A1 (phosphatidylglycerol, n-C12:0) (periplasm)
   H2O + Phosphatidylglycerol (didodecanoyl, n-C12:0) => 2-Acyl-sn-glycero-3-phosphoglycerol (n-C12:0) + Dodecanoate (n-C12:0) + H+  (periplasm)
   Genes: pldA [ECDH10B_4012]

162. Phospholipase A2 (phosphatidylglycerol, n-C12:0) (periplasm)
   H2O + Phosphatidylglycerol (didodecanoyl, n-C12:0) => 1-Acyl-sn-glycero-3-phosphoglycerol (n-C12:0) + Dodecanoate (n-C12:0) + H+  (periplasm)
   Genes: pldA [ECDH10B_4012]

163. Lysophospholipase L1 (2-acylglycerophosphoglycerol, n-C12:0) (periplasm)
   1-Acyl-sn-glycero-3-phosphoglycerol (n-C12:0) + H2O => Dodecanoate (n-C12:0) + Glycerophosphoglycerol + H+  (periplasm)
   Genes: tesA [ECDH10B_0451]

164. Glycerophosphodiester phosphodiesterase (Glycerophosphoglycerol), EC 3.1.4.46
   Glycerophosphoglycerol + H2O => Glycerol 3-phosphate + Glycerol + H+  (periplasm)
   Genes: glpQ [ECDH10B_2398]

165. Cardiolipin synthase (periplasmic, n-C14:0)
   2 Phosphatidylglycerol (ditetradecanoyl, n-C14:0) <=> Cardiolipin (tetratetradecanoyl, n-C14:0) + Glycerol  (periplasm)
   Genes: cls [ECDH10B_1311] or ybhO [ECDH10B_0857]

166. Cardiolipin hydrolase (periplasm, n-C14:0)
   Cardiolipin (tetratetradecanoyl, n-C14:0) + H2O => H+ + 1,2-ditetradecanoyl-sn-glycerol 3-phosphate + Phosphatidylglycerol (ditetradecanoyl, n-C14:0)  (periplasm)

167. Phosphatidate phosphatase (periplasmic, n-C14:0)
   H2O + 1,2-ditetradecanoyl-sn-glycerol 3-phosphate => 1,2-Diacyl-sn-glycerol (ditetradecanoyl, n-C14:0) + Phosphate  (periplasm)
   Genes: pgpB [ECDH10B_1395]

168. Phospholipase A1 (phosphatidate, n-C14:0) (periplasm), EC 3.1.1.32
   H2O + 1,2-ditetradecanoyl-sn-glycerol 3-phosphate => 2-tetradecanoyl-sn-glycerol 3-phosphate + Tetradecanoate (n-C14:0)  (periplasm)
   Genes: pldA [ECDH10B_4012]

169. Phospholipase A2 (phosphatidate, n-C14:0) (periplasm), EC 3.1.1.4
   H2O + 1,2-ditetradecanoyl-sn-glycerol 3-phosphate => 1-tetradecanoyl-sn-glycerol 3-phosphate + H+ + Tetradecanoate (n-C14:0)  (periplasm)
   Genes: pldA [ECDH10B_4012]

170. Lysophospholipase L1 (2-acylglycerophosphotidate, n-C14:0) (periplasm), EC 3.1.1.5
   1-tetradecanoyl-sn-glycerol 3-phosphate + H2O => Glycerol 3-phosphate + H+ + Tetradecanoate (n-C14:0)  (periplasm)
   Genes: tesA [ECDH10B_0451]

171. Phospholipase A1 (phosphatidylglycerol, n-C14:0) (periplasm)
   H2O + Phosphatidylglycerol (ditetradecanoyl, n-C14:0) => 2-Acyl-sn-glycero-3-phosphoglycerol (n-C14:0) + H+ + Tetradecanoate (n-C14:0)  (periplasm)
   Genes: pldA [ECDH10B_4012]

172. Phospholipase A2 (phosphatidylglycerol, n-C14:0) (periplasm)
   H2O + Phosphatidylglycerol (ditetradecanoyl, n-C14:0) => 1-Acyl-sn-glycero-3-phosphoglycerol (n-C14:0) + H+ + Tetradecanoate (n-C14:0)  (periplasm)
   Genes: pldA [ECDH10B_4012]

173. Lysophospholipase L1 (2-acylglycerophosphoglycerol, n-C14:0) (periplasm)
   1-Acyl-sn-glycero-3-phosphoglycerol (n-C14:0) + H2O => Glycerophosphoglycerol + H+ + Tetradecanoate (n-C14:0)  (periplasm)
   Genes: tesA [ECDH10B_0451]

174. Cardiolipin synthase (periplasmic, n-C14:1)
   2 Phosphatidylglycerol (ditetradec-7-enoyl, n-C14:1) <=> Cardiolipin (tetratetradec-7-enoyl, n-C14:1) + Glycerol  (periplasm)
   Genes: ybhO [ECDH10B_0857] or cls [ECDH10B_1311]

175. Cardiolipin hydrolase (periplasm, n-C14:1)
   Cardiolipin (tetratetradec-7-enoyl, n-C14:1) + H2O => H+ + 1,2-ditetradec-7-enoyl-sn-glycerol 3-phosphate + Phosphatidylglycerol (ditetradec-7-enoyl, n-C14:1)  (periplasm)

176. Phosphatidate phosphatase (periplasmic, n-C14:1)
   H2O + 1,2-ditetradec-7-enoyl-sn-glycerol 3-phosphate => 1,2-Diacyl-sn-glycerol (ditetradec-7-enoyl, n-C14:1) + Phosphate  (periplasm)
   Genes: pgpB [ECDH10B_1395]

177. Phospholipase A1 (phosphatidate, n-C14:1) (periplasm), EC 3.1.1.32
   H2O + 1,2-ditetradec-7-enoyl-sn-glycerol 3-phosphate => 2-tetradec-7-enoyl-sn-glycerol 3-phosphate + Tetradecenoate (n-C14:1)  (periplasm)
   Genes: pldA [ECDH10B_4012]

178. Phospholipase A2 (phosphatidate, n-C14:1) (periplasm), EC 3.1.1.4
   H2O + 1,2-ditetradec-7-enoyl-sn-glycerol 3-phosphate => 1-tetradec-7-enoyl-sn-glycerol 3-phosphate + H+ + Tetradecenoate (n-C14:1)  (periplasm)
   Genes: pldA [ECDH10B_4012]

179. Lysophospholipase L1 (2-acylglycerophosphotidate, n-C14:1) (periplasm), EC 3.1.1.5
   1-tetradec-7-enoyl-sn-glycerol 3-phosphate + H2O => Glycerol 3-phosphate + H+ + Tetradecenoate (n-C14:1)  (periplasm)
   Genes: tesA [ECDH10B_0451]

180. Phospholipase A1 (phosphatidylglycerol, n-C14:1) (periplasm)
   H2O + Phosphatidylglycerol (ditetradec-7-enoyl, n-C14:1) => 2-Acyl-sn-glycero-3-phosphoglycerol (n-C14:1) + H+ + Tetradecenoate (n-C14:1)  (periplasm)
   Genes: pldA [ECDH10B_4012]

181. Phospholipase A2 (phosphatidylglycerol, n-C14:1) (periplasm)
   H2O + Phosphatidylglycerol (ditetradec-7-enoyl, n-C14:1) => 1-Acyl-sn-glycero-3-phosphoglycerol (n-C14:1) + H+ + Tetradecenoate (n-C14:1)  (periplasm)
   Genes: pldA [ECDH10B_4012]

182. Lysophospholipase L1 (2-acylglycerophosphoglycerol, n-C14:1) (periplasm)
   1-Acyl-sn-glycero-3-phosphoglycerol (n-C14:1) + H2O => Glycerophosphoglycerol + H+ + Tetradecenoate (n-C14:1)  (periplasm)
   Genes: tesA [ECDH10B_0451]

183. Cardiolipin synthase (periplasmic, n-C16:0)
   2 Phosphatidylglycerol (dihexadecanoyl, n-C16:0) <=> Cardiolipin (tetrahexadecanoyl, n-C16:0) + Glycerol  (periplasm)
   Genes: ybhO [ECDH10B_0857] or cls [ECDH10B_1311]

184. Cardiolipin hydrolase (periplasm, n-C16:0)
   Cardiolipin (tetrahexadecanoyl, n-C16:0) + H2O => H+ + 1,2-dihexadecanoyl-sn-glycerol 3-phosphate + Phosphatidylglycerol (dihexadecanoyl, n-C16:0)  (periplasm)

185. Phosphatidate phosphatase (periplasmic, n-C16:0), EC 3.1.3.4
   H2O + 1,2-dihexadecanoyl-sn-glycerol 3-phosphate => 1,2-Diacyl-sn-glycerol (dihexadecanoyl, n-C16:0) + Phosphate  (periplasm)
   Genes: pgpB [ECDH10B_1395]

186. Phospholipase A1 (phosphatidate, n-C16:0) (periplasm), EC 3.1.1.32
   H2O + 1,2-dihexadecanoyl-sn-glycerol 3-phosphate => 2-hexadecanoyl-sn-glycerol 3-phosphate + Hexadecanoate (n-C16:0)  (periplasm)
   Genes: pldA [ECDH10B_4012]

187. Phospholipase A2 (phosphatidate, n-C16:0) (periplasm), EC 3.1.1.4
   H2O + 1,2-dihexadecanoyl-sn-glycerol 3-phosphate => 1-hexadecanoyl-sn-glycerol 3-phosphate + H+ + Hexadecanoate (n-C16:0)  (periplasm)
   Genes: pldA [ECDH10B_4012]

188. Lysophospholipase L1 (2-acylglycerophosphotidate, n-C16:0) (periplasm), EC 3.1.1.5
   1-hexadecanoyl-sn-glycerol 3-phosphate + H2O => Glycerol 3-phosphate + H+ + Hexadecanoate (n-C16:0)  (periplasm)
   Genes: tesA [ECDH10B_0451]

189. Phospholipase A1 (phosphatidylglycerol, n-C16:0) (periplasm)
   H2O + Phosphatidylglycerol (dihexadecanoyl, n-C16:0) => 2-Acyl-sn-glycero-3-phosphoglycerol (n-C16:0) + H+ + Hexadecanoate (n-C16:0)  (periplasm)
   Genes: pldA [ECDH10B_4012]

190. Phospholipase A2 (phosphatidylglycerol, n-C16:0) (periplasm)
   H2O + Phosphatidylglycerol (dihexadecanoyl, n-C16:0) => 1-Acyl-sn-glycero-3-phosphoglycerol (n-C16:0) + H+ + Hexadecanoate (n-C16:0)  (periplasm)
   Genes: pldA [ECDH10B_4012]

191. Lysophospholipase L1 (2-acylglycerophosphoglycerol, n-C16:0) (periplasm)
   1-Acyl-sn-glycero-3-phosphoglycerol (n-C16:0) + H2O => Glycerophosphoglycerol + H+ + Hexadecanoate (n-C16:0)  (periplasm)
   Genes: tesA [ECDH10B_0451]

192. Cardiolipin synthase (periplasmic, n-C16:1)
   2 Phosphatidylglycerol (dihexadec-9-enoyl, n-C16:1) <=> Cardiolipin (tetrahexadec-9-enoyl, n-C16:1) + Glycerol  (periplasm)
   Genes: cls [ECDH10B_1311] or ybhO [ECDH10B_0857]

193. Cardiolipin hydrolase (periplasm, n-C16:1)
   Cardiolipin (tetrahexadec-9-enoyl, n-C16:1) + H2O => H+ + 1,2-dihexadec-9-enoyl-sn-glycerol 3-phosphate + Phosphatidylglycerol (dihexadec-9-enoyl, n-C16:1)  (periplasm)

194. Phosphatidate phosphatase (periplasmic, n-C16:1)
   H2O + 1,2-dihexadec-9-enoyl-sn-glycerol 3-phosphate => 1,2-Diacyl-sn-glycerol (dihexadec-9-enoyl, n-C16:1) + Phosphate  (periplasm)
   Genes: pgpB [ECDH10B_1395]

195. Phospholipase A1 (phosphatidate, n-C16:1) (periplasm)
   H2O + 1,2-dihexadec-9-enoyl-sn-glycerol 3-phosphate => 2-hexadec-9-enoyl-sn-glycerol 3-phosphate + Hexadecenoate (n-C16:1)  (periplasm)
   Genes: pldA [ECDH10B_4012]

196. Phospholipase A2 (phosphatidate, n-C16:1) (periplasm)
   H2O + 1,2-dihexadec-9-enoyl-sn-glycerol 3-phosphate => 1-hexadec-9-enoyl-sn-glycerol 3-phosphate + H+ + Hexadecenoate (n-C16:1)  (periplasm)
   Genes: pldA [ECDH10B_4012]

197. Lysophospholipase L1 (2-acylglycerophosphotidate, n-C16:1) (periplasm)
   1-hexadec-9-enoyl-sn-glycerol 3-phosphate + H2O => Glycerol 3-phosphate + H+ + Hexadecenoate (n-C16:1)  (periplasm)
   Genes: tesA [ECDH10B_0451]

198. Phospholipase A1 (phosphatidylglycerol, n-C16:1) (periplasm)
   H2O + Phosphatidylglycerol (dihexadec-9-enoyl, n-C16:1) => 2-Acyl-sn-glycero-3-phosphoglycerol (n-C16:1) + H+ + Hexadecenoate (n-C16:1)  (periplasm)
   Genes: pldA [ECDH10B_4012]

199. Phospholipase A2 (phosphatidylglycerol, n-C16:1) (periplasm)
   H2O + Phosphatidylglycerol (dihexadec-9-enoyl, n-C16:1) => 1-Acyl-sn-glycero-3-phosphoglycerol (n-C16:1) + H+ + Hexadecenoate (n-C16:1)  (periplasm)
   Genes: pldA [ECDH10B_4012]

200. Lysophospholipase L1 (2-acylglycerophosphoglycerol, n-C16:1) (periplasm)
   1-Acyl-sn-glycero-3-phosphoglycerol (n-C16:1) + H2O => Glycerophosphoglycerol + H+ + Hexadecenoate (n-C16:1)  (periplasm)
   Genes: tesA [ECDH10B_0451]

201. Cardiolipin synthase (periplasmic, n-C18:0)
   2 Phosphatidylglycerol (dioctadecanoyl, n-C18:0) <=> Cardiolipin (tetraoctadecanoyl, n-C18:0) + Glycerol  (periplasm)
   Genes: ybhO [ECDH10B_0857] or cls [ECDH10B_1311]

202. Cardiolipin hydrolase (periplasm, n-C18:0)
   Cardiolipin (tetraoctadecanoyl, n-C18:0) + H2O => H+ + 1,2-dioctadecanoyl-sn-glycerol 3-phosphate + Phosphatidylglycerol (dioctadecanoyl, n-C18:0)  (periplasm)

203. Phosphatidate phosphatase (periplasmic, n-C18:0)
   H2O + 1,2-dioctadecanoyl-sn-glycerol 3-phosphate => 1,2-Diacyl-sn-glycerol (dioctadecanoyl, n-C18:0) + Phosphate  (periplasm)
   Genes: pgpB [ECDH10B_1395]

204. Phospholipase A1 (phosphatidate, n-C18:0) (periplasm), EC 3.1.1.32
   H2O + 1,2-dioctadecanoyl-sn-glycerol 3-phosphate => 2-octadecanoyl-sn-glycerol 3-phosphate + Octadecanoate (n-C18:0)  (periplasm)
   Genes: pldA [ECDH10B_4012]

205. Phospholipase A2 (phosphatidate, n-C18:0) (periplasm), EC 3.1.1.4
   H2O + 1,2-dioctadecanoyl-sn-glycerol 3-phosphate => 1-octadecanoyl-sn-glycerol 3-phosphate + H+ + Octadecanoate (n-C18:0)  (periplasm)
   Genes: pldA [ECDH10B_4012]

206. Lysophospholipase L1 (2-acylglycerophosphotidate, n-C18:0) (periplasm), EC 3.1.1.5
   1-octadecanoyl-sn-glycerol 3-phosphate + H2O => Glycerol 3-phosphate + H+ + Octadecanoate (n-C18:0)  (periplasm)
   Genes: tesA [ECDH10B_0451]

207. Phospholipase A1 (phosphatidylglycerol, n-C18:0) (periplasm)
   H2O + Phosphatidylglycerol (dioctadecanoyl, n-C18:0) => 2-Acyl-sn-glycero-3-phosphoglycerol (n-C18:0) + H+ + Octadecanoate (n-C18:0)  (periplasm)
   Genes: pldA [ECDH10B_4012]

208. Phospholipase A2 (phosphatidylglycerol, n-C18:0) (periplasm)
   H2O + Phosphatidylglycerol (dioctadecanoyl, n-C18:0) => 1-Acyl-sn-glycero-3-phosphoglycerol (n-C18:0) + H+ + Octadecanoate (n-C18:0)  (periplasm)
   Genes: pldA [ECDH10B_4012]

209. Lysophospholipase L1 (2-acylglycerophosphoglycerol, n-C18:0) (periplasm)
   1-Acyl-sn-glycero-3-phosphoglycerol (n-C18:0) + H2O => Glycerophosphoglycerol + H+ + Octadecanoate (n-C18:0)  (periplasm)
   Genes: tesA [ECDH10B_0451]

210. Cardiolipin synthase (periplasmic, n-C18:1)
   2 Phosphatidylglycerol (dioctadec-11-enoyl, n-C18:1) <=> Cardiolipin (tetraoctadec-11-enoyl, n-C18:1) + Glycerol  (periplasm)
   Genes: ybhO [ECDH10B_0857] or cls [ECDH10B_1311]

211. Cardiolipin hydrolase (periplasm, n-C18:1)
   Cardiolipin (tetraoctadec-11-enoyl, n-C18:1) + H2O => H+ + 1,2-dioctadec-11-enoyl-sn-glycerol 3-phosphate + Phosphatidylglycerol (dioctadec-11-enoyl, n-C18:1)  (periplasm)

212. Phosphatidate phosphatase (periplasmic, n-C18:1)
   H2O + 1,2-dioctadec-11-enoyl-sn-glycerol 3-phosphate => 1,2-Diacyl-sn-glycerol (dioctadec-11-enoyl, n-C18:1) + Phosphate  (periplasm)
   Genes: pgpB [ECDH10B_1395]

213. Phospholipase A1 (phosphatidate, n-C18:1) (periplasm)
   H2O + 1,2-dioctadec-11-enoyl-sn-glycerol 3-phosphate => 2-octadec-11-enoyl-sn-glycerol 3-phosphate + Octadecenoate (n-C18:1)  (periplasm)
   Genes: pldA [ECDH10B_4012]

214. Phospholipase A2 (phosphatidate, n-C18:1) (periplasm)
   H2O + 1,2-dioctadec-11-enoyl-sn-glycerol 3-phosphate => 1-octadec-11-enoyl-sn-glycerol 3-phosphate + H+ + Octadecenoate (n-C18:1)  (periplasm)
   Genes: pldA [ECDH10B_4012]

215. Lysophospholipase L1 (2-acylglycerophosphotidate, n-C18:1) (periplasm)
   1-octadec-11-enoyl-sn-glycerol 3-phosphate + H2O => Glycerol 3-phosphate + H+ + Octadecenoate (n-C18:1)  (periplasm)
   Genes: tesA [ECDH10B_0451]

216. Phospholipase A1 (phosphatidylglycerol, n-C18:1) (periplasm)
   H2O + Phosphatidylglycerol (dioctadec-11-enoyl, n-C18:1) => 2-Acyl-sn-glycero-3-phosphoglycerol (n-C18:1) + H+ + Octadecenoate (n-C18:1)  (periplasm)
   Genes: pldA [ECDH10B_4012]

217. Phospholipase A2 (phosphatidylglycerol, n-C18:1) (periplasm)
   H2O + Phosphatidylglycerol (dioctadec-11-enoyl, n-C18:1) => 1-Acyl-sn-glycero-3-phosphoglycerol (n-C18:1) + H+ + Octadecenoate (n-C18:1)  (periplasm)
   Genes: pldA [ECDH10B_4012]

218. Lysophospholipase L1 (2-acylglycerophosphoglycerol, n-C18:1) (periplasm)
   1-Acyl-sn-glycero-3-phosphoglycerol (n-C18:1) + H2O => Glycerophosphoglycerol + H+ + Octadecenoate (n-C18:1)  (periplasm)
   Genes: tesA [ECDH10B_0451]

219. Phosphatidylglycerol phosphate phosphatase (periplasm, n-C14:0)
   H2O + Phosphatidylglycerophosphate (ditetradecanoyl, n-C14:0) => Phosphatidylglycerol (ditetradecanoyl, n-C14:0) + Phosphate  (periplasm)
   Genes: pgpA [ECDH10B_0374] or pgpB [ECDH10B_1395]

220. Phosphatidylglycerol phosphate phosphatase (periplasm, n-C14:1)
   H2O + Phosphatidylglycerophosphate (ditetradec-7-enoyl, n-C14:1) => Phosphatidylglycerol (ditetradec-7-enoyl, n-C14:1) + Phosphate  (periplasm)
   Genes: pgpA [ECDH10B_0374] or pgpB [ECDH10B_1395]

221. Phosphatidylglycerol phosphate phosphatase (periplasm, n-C16:0), EC 3.1.3.27
   H2O + Phosphatidylglycerophosphate (dihexadecanoyl, n-C16:0) => Phosphatidylglycerol (dihexadecanoyl, n-C16:0) + Phosphate  (periplasm)
   Genes: pgpA [ECDH10B_0374] or pgpB [ECDH10B_1395]

222. Phosphatidylglycerol phosphate phosphatase (periplasm, n-C16:1), EC 3.1.3.27
   H2O + Phosphatidylglycerophosphate (dihexadec-9-enoyl, n-C16:1) => Phosphatidylglycerol (dihexadec-9-enoyl, n-C16:1) + Phosphate  (periplasm)
   Genes: pgpA [ECDH10B_0374] or pgpB [ECDH10B_1395]

223. Phosphatidylglycerol phosphate phosphatase (periplasm, n-C18:0), EC 3.1.3.27
   H2O + Phosphatidylglycerophosphate (dioctadecanoyl, n-C18:0) => Phosphatidylglycerol (dioctadecanoyl, n-C18:0) + Phosphate  (periplasm)
   Genes: pgpA [ECDH10B_0374] or pgpB [ECDH10B_1395]

224. Phosphatidylglycerol phosphate phosphatase (periplasm, n-C18:1), EC 3.1.3.27
   H2O + Phosphatidylglycerophosphate (dioctadec-11-enoyl, n-C18:1) => Phosphatidylglycerol (dioctadec-11-enoyl, n-C18:1) + Phosphate  (periplasm)
   Genes: pgpA [ECDH10B_0374] or pgpB [ECDH10B_1395]

225. Phospholipase A1 (phosphatidylethanolamine, n-C12:0) (periplasm)
   H2O + Phosphatidylethanolamine (didodecanoyl, n-C12:0) => 2-Acyl-sn-glycero-3-phosphoethanolamine (n-C12:0) + Dodecanoate (n-C12:0) + H+  (periplasm)
   Genes: pldA [ECDH10B_4012]

226. Phospholipase A1 (phosphatidylethanolamine, n-C14:0) (periplasm)
   H2O + Phosphatidylethanolamine (ditetradecanoyl, n-C14:0) => 2-Acyl-sn-glycero-3-phosphoethanolamine (n-C14:0) + H+ + Tetradecanoate (n-C14:0)  (periplasm)
   Genes: pldA [ECDH10B_4012]

227. Phospholipase A1 (phosphatidylethanolamine, n-C14:1) (periplasm)
   H2O + Phosphatidylethanolamine (ditetradec-7-enoyl, n-C14:1) => 2-Acyl-sn-glycero-3-phosphoethanolamine (n-C14:1) + H+ + Tetradecenoate (n-C14:1)  (periplasm)
   Genes: pldA [ECDH10B_4012]

228. Phospholipase A1 (phosphatidylethanolamine, n-C16:0) (periplasm), EC 3.1.1.32
   H2O + Phosphatidylethanolamine (dihexadecanoyl, n-C16:0) => 2-Acyl-sn-glycero-3-phosphoethanolamine (n-C16:0) + H+ + Hexadecanoate (n-C16:0)  (periplasm)
   Genes: pldA [ECDH10B_4012]

229. Phospholipase A1 (phosphatidylethanolamine, n-C16:1) (periplasm)
   H2O + Phosphatidylethanolamine (dihexadec-9enoyl, n-C16:1) => 2-Acyl-sn-glycero-3-phosphoethanolamine (n-C16:1) + H+ + Hexadecenoate (n-C16:1)  (periplasm)
   Genes: pldA [ECDH10B_4012]

230. Phospholipase A1 (phosphatidylethanolamine, n-C18:0) (periplasm), EC 3.1.1.32
   H2O + Phosphatidylethanolamine (dioctadecanoyl, n-C18:0) => 2-Acyl-sn-glycero-3-phosphoethanolamine (n-C18:0) + H+ + Octadecanoate (n-C18:0)  (periplasm)
   Genes: pldA [ECDH10B_4012]

231. Phospholipase A1 (phosphatidylethanolamine, n-C18:1) (periplasm)
   H2O + Phosphatidylethanolamine (dioctadec-11-enoyl, n-C18:1) => 2-Acyl-sn-glycero-3-phosphoethanolamine (n-C18:1) + H+ + Octadecenoate (n-C18:1)  (periplasm)
   Genes: pldA [ECDH10B_4012]

232. Phospholipase A2 (phosphatidylethanolamine, n-C12:0) (periplasm)
   H2O + Phosphatidylethanolamine (didodecanoyl, n-C12:0) => 1-Acyl-sn-glycero-3-phosphoethanolamine (n-C12:0) + Dodecanoate (n-C12:0) + H+  (periplasm)
   Genes: pldA [ECDH10B_4012]

233. Lysophospholipase L1 (2-acylglycerophosphoethanolamine, n-C12:0) (periplasm)
   1-Acyl-sn-glycero-3-phosphoethanolamine (n-C12:0) + H2O => Dodecanoate (n-C12:0) + Sn-Glycero-3-phosphoethanolamine + H+  (periplasm)
   Genes: tesA [ECDH10B_0451]

234. Glycerophosphodiester phosphodiesterase (Glycerophosphoethanolamine), EC 3.1.4.46, 3.1.4.2
   Sn-Glycero-3-phosphoethanolamine + H2O => Ethanolamine + Glycerol 3-phosphate + H+  (periplasm)
   Genes: glpQ [ECDH10B_2398]

235. Phospholipase A2 (phosphatidylethanolamine, n-C14:0) (periplasm)
   H2O + Phosphatidylethanolamine (ditetradecanoyl, n-C14:0) => 1-Acyl-sn-glycero-3-phosphoethanolamine (n-C14:0) + H+ + Tetradecanoate (n-C14:0)  (periplasm)
   Genes: pldA [ECDH10B_4012]

236. Lysophospholipase L1 (2-acylglycerophosphoethanolamine, n-C14:0) (periplasm)
   1-Acyl-sn-glycero-3-phosphoethanolamine (n-C14:0) + H2O => Sn-Glycero-3-phosphoethanolamine + H+ + Tetradecanoate (n-C14:0)  (periplasm)
   Genes: tesA [ECDH10B_0451]

237. Phospholipase A2 (phosphatidylethanolamine, n-C14:1) (periplasm)
   H2O + Phosphatidylethanolamine (ditetradec-7-enoyl, n-C14:1) => 1-Acyl-sn-glycero-3-phosphoethanolamine (n-C14:1) + H+ + Tetradecenoate (n-C14:1)  (periplasm)
   Genes: pldA [ECDH10B_4012]

238. Lysophospholipase L1 (2-acylglycerophosphoethanolamine, n-C14:1) (periplasm)
   1-Acyl-sn-glycero-3-phosphoethanolamine (n-C14:1) + H2O => Sn-Glycero-3-phosphoethanolamine + H+ + Tetradecenoate (n-C14:1)  (periplasm)
   Genes: tesA [ECDH10B_0451]

239. Phospholipase A2 (phosphatidylethanolamine, n-C16:0) (periplasm)
   H2O + Phosphatidylethanolamine (dihexadecanoyl, n-C16:0) => 1-Acyl-sn-glycero-3-phosphoethanolamine (n-C16:0) + H+ + Hexadecanoate (n-C16:0)  (periplasm)
   Genes: pldA [ECDH10B_4012]

240. Lysophospholipase L1 (2-acylglycerophosphoethanolamine, n-C16:0) (periplasm)
   1-Acyl-sn-glycero-3-phosphoethanolamine (n-C16:0) + H2O => Sn-Glycero-3-phosphoethanolamine + H+ + Hexadecanoate (n-C16:0)  (periplasm)
   Genes: tesA [ECDH10B_0451]

241. Phospholipase A2 (phosphatidylethanolamine, n-C16:1) (periplasm)
   H2O + Phosphatidylethanolamine (dihexadec-9enoyl, n-C16:1) => 1-Acyl-sn-glycero-3-phosphoethanolamine (n-C16:1) + H+ + Hexadecenoate (n-C16:1)  (periplasm)
   Genes: pldA [ECDH10B_4012]

242. Lysophospholipase L1 (2-acylglycerophosphoethanolamine, n-C16:1) (periplasm)
   1-Acyl-sn-glycero-3-phosphoethanolamine (n-C16:1) + H2O => Sn-Glycero-3-phosphoethanolamine + H+ + Hexadecenoate (n-C16:1)  (periplasm)
   Genes: tesA [ECDH10B_0451]

243. Phospholipase A2 (phosphatidylethanolamine, n-C18:0) (periplasm)
   H2O + Phosphatidylethanolamine (dioctadecanoyl, n-C18:0) => 1-Acyl-sn-glycero-3-phosphoethanolamine (n-C18:0) + H+ + Octadecanoate (n-C18:0)  (periplasm)
   Genes: pldA [ECDH10B_4012]

244. Lysophospholipase L1 (2-acylglycerophosphoethanolamine, n-C18:0) (periplasm)
   1-Acyl-sn-glycero-3-phosphoethanolamine (n-C18:0) + H2O => Sn-Glycero-3-phosphoethanolamine + H+ + Octadecanoate (n-C18:0)  (periplasm)
   Genes: tesA [ECDH10B_0451]

245. Phospholipase A2 (phosphatidylethanolamine, n-C18:1) (periplasm)
   H2O + Phosphatidylethanolamine (dioctadec-11-enoyl, n-C18:1) => 1-Acyl-sn-glycero-3-phosphoethanolamine (n-C18:1) + H+ + Octadecenoate (n-C18:1)  (periplasm)
   Genes: pldA [ECDH10B_4012]

246. Lysophospholipase L1 (2-acylglycerophosphoethanolamine, n-C18:1) (periplasm)
   1-Acyl-sn-glycero-3-phosphoethanolamine (n-C18:1) + H2O => Sn-Glycero-3-phosphoethanolamine + H+ + Octadecenoate (n-C18:1)  (periplasm)
   Genes: tesA [ECDH10B_0451]

Subsystem: Glycerophospholipid Metabolism